Zymosterol biosynthesis in Pichia kudriavzevii (Yeast) (Issatchenkia orientalis)

Class: Steroid biosynthesis

Sub-pathway: zymosterol from lanosterol
Step 1 of 6: Lanosterol 14-alpha demethylase, gene CYP51, UniProt Q02315, EC 1.14.14.154
  a 14alpha-methyl steroid + 3 reduced [NADPH--hemoprotein reductase] + 3 O2 => a Delta(14) steroid + formate + 3 oxidized [NADPH--hemoprotein reductase] + 4 H2O + 4 H(+) [RHEA:54028]
  a 14alpha-methyl steroid + reduced [NADPH--hemoprotein reductase] + O2 => a 14alpha-hydroxymethyl steroid + oxidized [NADPH--hemoprotein reductase] + H2O + H(+) [RHEA:68060]
  a 14alpha-hydroxymethyl steroid + reduced [NADPH--hemoprotein reductase] + O2 => a 14alpha-formyl steroid + oxidized [NADPH--hemoprotein reductase] + 2 H2O + H(+) [RHEA:68064]
  a 14alpha-formyl steroid + reduced [NADPH--hemoprotein reductase] + O2 => a Delta(14) steroid + formate + oxidized [NADPH--hemoprotein reductase] + H2O + 2 H(+) [RHEA:68068]
  lanosterol + 3 reduced [NADPH--hemoprotein reductase] + 3 O2 => 4,4-dimethyl-5alpha-cholesta-8,14,24-trien-3beta-ol + formate + 3 oxidized [NADPH--hemoprotein reductase] + 4 H2O + 4 H(+) [RHEA:25286]
  lanosterol + reduced [NADPH--hemoprotein reductase] + O2 => 32-hydroxylanosterol + oxidized [NADPH--hemoprotein reductase] + H2O + H(+) [RHEA:75103]
  32-hydroxylanosterol + reduced [NADPH--hemoprotein reductase] + O2 => 32-oxolanosterol + oxidized [NADPH--hemoprotein reductase] + 2 H2O + H(+) [RHEA:75107]
  32-oxolanosterol + reduced [NADPH--hemoprotein reductase] + O2 => 4,4-dimethyl-5alpha-cholesta-8,14,24-trien-3beta-ol + formate + oxidized [NADPH--hemoprotein reductase] + H2O + 2 H(+) [RHEA:75111]
  eburicol + 3 reduced [NADPH--hemoprotein reductase] + 3 O2 => 14-demethyleburicol + formate + 3 oxidized [NADPH--hemoprotein reductase] + 4 H2O + 4 H(+) [RHEA:75439]
  eburicol + reduced [NADPH--hemoprotein reductase] + O2 => 32-hydroxyeburicol + oxidized [NADPH--hemoprotein reductase] + H2O + H(+) [RHEA:75427]
  32-hydroxyeburicol + reduced [NADPH--hemoprotein reductase] + O2 => 32-oxoeburicol + oxidized [NADPH--hemoprotein reductase] + 2 H2O + H(+) [RHEA:75431]
  32-oxoeburicol + reduced [NADPH--hemoprotein reductase] + O2 => 14-demethyleburicol + formate + oxidized [NADPH--hemoprotein reductase] + H2O + 2 H(+) [RHEA:75435]
  Cofactors: heme
  Location: Membrane
